# MerR regulon

Organism: Marinobacter aqueolei
Source: RegPrecise 3
Regulator type: Transcription factor
Regulation mode: activator
Size: 12 genes in 3 operons
Method: comparative genomics reconstruction; positions are relative to the first gene's start codon

Regulated operons:
- merT-merP-merA. Site: ACTCCGTAGCTGACTACGGAAG at -65 (score 6.1). Genes: merT (Maqu_1394): Mercury uptake inner membane protein; merP (Maqu_1393): Periplasmic mercury(+2) binding protein; merA (Maqu_1392): Mercuric ion reductase (EC 1.16.1.1).
- merT-merP-merF-merA-merB. Site: ATTCCGTAGCTGACTACGGGAG at -65 (score 5.7). Genes: merT (Maqu_0239): Mercury uptake inner membane protein; merP (Maqu_0240): Periplasmic mercury(+2) binding protein; merF (Maqu_0241): Putative mercury resistance protein; merA (Maqu_0242): Mercuric ion reductase (EC 1.16.1.1); merB (Maqu_0243): Organomercurial lyase (EC 4.99.1.2).
- merT-merP-merF-merA. Site: ACTCCGTACTTGACTACGGAAG at -65 (score 6.4). Genes: merT (Maqu_4013): Mercury uptake inner membane protein; merP (Maqu_4012): Periplasmic mercury(+2) binding protein; merF (Maqu_4011): Putative mercury resistance protein; merA (Maqu_4010): Mercuric ion reductase (EC 1.16.1.1).

Biological process: Mercury resistance
Effector: Mercury ion, (Hg2+)
Regulator family: MerR
Regulator locus tag: Maqu_0238, Maqu_4014, Maqu_1395
Regulog: MerR - Oceanospirillales/Alteromonadales
